Organism: Escherichia coli K-12 MG1655
Source: RegulonDB 14.5
Location: 443051-444515, reverse strand
Promoter sequences: the transcription start is the capital letter

Genes in order:
1. panE (b0425): 2-dehydropantoate 2-reductase
2. yajL (b0424): protein/nucleic acid deglycase 3

Transcription units:
- panE, yajL. Weak evidence.

Operon: panE-yajL
